# 2-propyn-1-ol:cytochrome-c oxidoreductase
KEGG reaction R05062

Equation
2-Propyn-1-ol + 2 Ferricytochrome c <=> 2-Propynal + 2 Ferrocytochrome c + 2 H+

Compounds
  H+ (C00080, H)
  Ferricytochrome c (C00125, C42H44FeN8O8S2R4)
  Ferrocytochrome c (C00126, C42H44FeN8O8S2R4)
  2-Propynal (C05985, C3H2O)
  2-Propyn-1-ol (C05986, C3H4O)

Substrate-product pairs
  Ferricytochrome c / Ferrocytochrome c (RC00016)
  2-Propynal / 2-Propyn-1-ol (RC01039)

Enzymes
  1.1.99.9 pyridoxine 5-dehydrogenase (EC 1.1.2.8)

Orthologs
  alcohol dehydrogenase (cytochrome c) (exaA, K00114)

Cross-references
  RHEA: 31250
